Pathway figure: Proposed model of the HCMV-induced apoptotic signaling pathways
Paper: Human Cytomegalovirus Causes Endothelial Injury Through the Ataxia Telangiectasia Mutant and p53 DNA Damage Signaling Pathways. Y.H. Shen, et al. Circ Res. ;94(10):1310-1317. PMC1350949, F7
Candidate Homo sapiens genes, from OCR of the figure and alias matching: ATR, ATM, BAX, CASP9, CASP3

Caption: Proposed model of the HCMV-induced apoptotic signaling pathways. HCMV infection causes genotoxic stress, which activates ATM kinase. The activated ATM can activate p53 either directly or through activation of Chk2. The activation of p53 leads to the activation of mitochondrial pathway, ie, Bax and Bak, hence the activation of caspase-9 and caspase-3 resulting in cell apoptosis.
